Adrb2-Cxcr4 complex
Organism: Rattus norvegicus
Source: CORUM 5.0

Subunits:
Adrb2
Cxcr4